# Cyclin M Mg2+ Exporter (CNNM)
Organism: Homo sapiens
Source: TCDB, family

Members (4):
CNNM1, CNNM2, CNNM3, CNNM4